Compound: GDP-4-amino-4,6-dideoxy-alpha-D-mannose
KEGG compound C20638
Also called: GDP-alpha-D-perosamine

## Properties
Formula: C16H26N6O14P2
Exact mass: 588.0982
Mol weight: 588.36

## Reactions
GDP-4-amino-4,6-dideoxy-alpha-D-mannose + 2-Oxoglutarate <=> GDP-4-dehydro-6-deoxy-D-mannose + L-Glutamate (R10460, EC 2.6.1.102)
Acetyl-CoA + GDP-4-amino-4,6-dideoxy-alpha-D-mannose <=> CoA + GDP-4-acetamido-4,6-dideoxy-alpha-D-mannose (R10514, EC 2.3.1.227)
10-Formyltetrahydrofolate + GDP-4-amino-4,6-dideoxy-alpha-D-mannose <=> Tetrahydrofolate + GDP-N-formyl-alpha-D-perosamine (R12790, EC 2.1.2.14)

## Pathways
O-Antigen nucleotide sugar biosynthesis (map00541)
Metabolic pathways (map01100)
Biosynthesis of nucleotide sugars (map01250)

## Modules
GDP-D-Rha4N biosynthesis, Fru-6P => GDP-D-Rha4N (M01006)
GDP-D-Rha4NAc biosynthesis, GDP-Man => GDP-D-Rha4N => GDP-D-Rha4NAc (M01020)
GDP-D-Rha4NFormyl biosynthesis, GDP-Man => GDP-D-Rha4N => GDP-D-Rha4NFormyl (M01034)

## Classification
Nucleotide sugars [br08020.html] > Monosaccharides vs nucleotides

## Cross-references
PubChem: 172232362
PDB-CCD: JB2[PDBj]
